Inuline
KEGG compound C08659
Also called: Anthranoyllycoctonine

Properties
- Formula: C32H46N2O8
- Exact mass: 586.3254
- Mol weight: 586.72

Classification
- Phytochemical compounds > Alkaloids > Alkaloids derived by amination reactions > Terpenoid alkaloids

Cross-references
- CAS: 22413-78-1
- PubChem: 10852
- KNApSAcK: C00001615
- NIKKAJI: J15.936K
